MNXR177204: RXN-8367.c

Reaction: 1,2-di-(9Z,12Z-octadecadienoyl)-3-beta-D-galactosyl-sn-glycerol (MNXM62077) = 1-18:2-2-18:3-monogalactosyldiacylglycerol (MNXM734134)
Not balanced or not checked.
EC numbers: 1.14.99.-

The same reaction in each source database:
- ModelSEED rxn24867 (RXN-8367.c): 1,2-(9Z,12Z-octadecadienoyl)-3-O-beta-D-galactosyl-sn-glycerol = 2 H+ + 1-(9Z,12Z-octadecadienoyl)-2-(9Z,12Z,15Z-octadecatrienoyl)-3-O-beta-D-galactosyl-sn-glycerol
- ModelSEED rxn24868 (RXN-8367.d): 1,2-(9Z,12Z-octadecadienoyl)-3-O-beta-D-galactosyl-sn-glycerol = 2 H+ + 1-(9Z,12Z-octadecadienoyl)-2-(9Z,12Z,15Z-octadecatrienoyl)-3-O-beta-D-galactosyl-sn-glycerol
- ModelSEED rxn31761 (RXN-8367; rxn1353_r): 1,2-(9Z,12Z-octadecadienoyl)-3-O-beta-D-galactosyl-sn-glycerol = 2 H+ + 1-(9Z,12Z-octadecadienoyl)-2-(9Z,12Z,15Z-octadecatrienoyl)-3-O-beta-D-galactosyl-sn-glycerol
